# HEDGEHOG signaling pathway
Organism: Drosophila melanogaster
Source: FlyPhoneDB2

Ligand -> receptor pairs (+ joins subunits):
1. dpp -> dally (high rank; annotation)
2. hh -> dally (high rank; annotation)
3. upd1 -> dally (high rank; annotation)
4. wg -> dally (high rank; annotation)
5. hh -> dlp (high rank; annotation)
6. wg -> dlp (high rank; annotation)
7. hh -> ptc (high rank; annotation)
8. hh -> smo (high rank; annotation)

Ligand-side genes: dpp (Protein decapentaplegic); hh (Protein hedgehog); upd1; wg (Protein wingless)
Receptor genes: dally (Division abnormally delayed protein); dlp; ptc (Protein patched); smo (Protein smoothened)